Mrr restriction system protein (mrr, b4351, UniProt P24202)

Organism: Escherichia coli K-12 MG1655
General function: response to hydrostatic pressure
Specific function: Involved in the acceptance of foreign DNA which is modified. Restricts both adenine- and cytosine-methylated DNA.

Gene Ontology
Function: bacterial nucleoid; DNA binding; DNA restriction-modification system; response to hydrostatic pressure; restriction endodeoxyribonuclease activity; Type IV site-specific deoxyribonuclease activity